CREB3L4 (cAMP responsive element binding protein 3-like 4)
Signalling relations curated in SPIKE. Organism: Homo sapiens.

- Interacts with: CREB3L3 (IP) [PMID 16713569]